Organism: Providencia stuartii

Sub-pathway: isopentenyl diphosphate from 1-deoxy-D-xylulose 5-phosphate
Step 5 of 6: 4-hydroxy-3-methylbut-2-en-1-yl diphosphate synthase (flavodoxin), gene ispG, UniProt P72241, EC 1.17.7.3
  (2E)-4-hydroxy-3-methylbut-2-enyl diphosphate + 2 oxidized [2Fe-2S]-[ferredoxin] + H2O = 2-C-methyl-D-erythritol 2,4-cyclic diphosphate + 2 reduced [2Fe-2S]-[ferredoxin] + H(+) [RHEA:26119]
  (2E)-4-hydroxy-3-methylbut-2-enyl diphosphate + oxidized [flavodoxin] + H2O + 2 H(+) = 2-C-methyl-D-erythritol 2,4-cyclic diphosphate + reduced [flavodoxin] [RHEA:43604]
  Cofactors: [4Fe-4S] cluster
  Evidence for the pathway: by sequence model

Pathway: isopentenyl diphosphate biosynthesis via DXP pathway (isoprenoid biosynthesis) in Providencia stuartii.
